Organism: Mus musculus
Source: PhosphoSitePlus regulatory sites

Modified sites with a known effect (1):
- S239 phosphorylation: AEIKMSLsMTSITSA | function: molecular association, regulation | protein binding: APP (induced) | PMID 19222704

Protein: Apba2 (amyloid beta precursor protein binding family A member 2)
Protein type: Adaptor/scaffold
UniProt: P98084
